Enzyme: CDK18
Organism: Homo sapiens
Modification: phosphorylation
Protein name: Cyclin-dependent kinase 18

Substrates and sites (the sources may list a subunit or partner of the modifying enzyme):
- AMPH: Ser272 [HPRD, PhosphoSite, phosphoELM]; Ser276 [HPRD, PhosphoSite, phosphoELM]; Ser285 [HPRD, PhosphoSite, phosphoELM]
- AQP2: Ser261 [SIGNOR, Sparser; PMID 32164329]
- CDK16: Ser169 [HPRD, PhosphoSite, phosphoELM]
- CSNK2A1: Thr344 [HPRD, PhosphoSite, phosphoELM]; Thr360 [HPRD, PhosphoSite, phosphoELM]; Ser362 [HPRD, PhosphoSite, phosphoELM]; Ser370 [HPRD, PhosphoSite, phosphoELM]
- CSNK2B: Ser209 [HPRD, PhosphoSite, phosphoELM]
- DAB1: Ser491 [HPRD, PhosphoSite, phosphoELM]; Ser515 [HPRD, phosphoELM]
- ESR1: Ser104 [HPRD, PhosphoSite, phosphoELM]; Ser106 [HPRD, PhosphoSite, phosphoELM]
- FZR1: Ser151 [HPRD, PhosphoSite, phosphoELM]; Ser163 [HPRD, PhosphoSite, phosphoELM]
- GRIN2A: Ser1232 [HPRD, phosphoELM]
- KIF11: Thr926 [HPRD, PhosphoSite, phosphoELM]
- LMNA: Thr19 [HPRD, PhosphoSite, phosphoELM]; Ser22 [HPRD, PhosphoSite, phosphoELM]
- LMNB1: Ser23 [HPRD, PhosphoSite, phosphoELM]; Ser393 [HPRD, PhosphoSite, phosphoELM]
- MAP2K1: Thr286 [HPRD, PhosphoSite, phosphoELM]
- MAPT: Ser537 [HPRD, PhosphoSite, phosphoELM]; Thr540 [HPRD, PhosphoSite, phosphoELM]; Thr547 [HPRD, PhosphoSite, phosphoELM]; Thr552 [HPRD, PhosphoSite, phosphoELM]; Thr566 [HPRD, PhosphoSite, phosphoELM]; Ser570 [HPRD, PhosphoSite, phosphoELM]; Thr708 [HPRD, PhosphoSite, phosphoELM]; Ser731 [HPRD, PhosphoSite, phosphoELM]; Ser739 [HPRD, PhosphoSite, phosphoELM]
- MIR9-1HG: Ser60 [phosphoELM]
- MYOD1: Ser201 [phosphoELM]
- NES: Thr315 [HPRD, PhosphoSite, phosphoELM]; Thr1299 [HPRD, phosphoELM]
- PAK1: Thr212 [HPRD, PhosphoSite, phosphoELM]
- PPP1CA: Thr331 [HPRD, PhosphoSite, phosphoELM]
- PPP1R1B: Thr75 [HPRD, PhosphoSite, phosphoELM]
- PSEN1: Thr354 [HPRD, PhosphoSite, phosphoELM]
- PTPN1: Ser386 [HPRD, PhosphoSite, phosphoELM]
- RAB4A: Ser204 [HPRD, PhosphoSite, phosphoELM]
- RB1: Ser249 [HPRD, PhosphoSite, phosphoELM]; Thr252 [HPRD, PhosphoSite, phosphoELM]; Thr373 [HPRD, PhosphoSite, phosphoELM]; Ser795 [PhosphoSite]; Ser807 [HPRD, PhosphoSite, phosphoELM]; Ser811 [HPRD, PhosphoSite, phosphoELM]
- RBL2: Ser413 [HPRD, PhosphoSite, phosphoELM]; Thr417 [HPRD, PhosphoSite, phosphoELM]; Thr642 [HPRD, PhosphoSite, phosphoELM]; Ser662 [HPRD, PhosphoSite, phosphoELM]; Ser688 [HPRD, PhosphoSite, phosphoELM]; Thr694 [HPRD, PhosphoSite, phosphoELM]; Ser1044 [HPRD, PhosphoSite, phosphoELM]; Ser1068 [HPRD, PhosphoSite, phosphoELM]; Ser1080 [HPRD, PhosphoSite, phosphoELM]; Thr1097 [HPRD, PhosphoSite, phosphoELM]; Ser1112 [HPRD, PhosphoSite, phosphoELM]
- SRC: Ser75 [HPRD, PhosphoSite, phosphoELM]
- STMN1: Ser38 [HPRD, PhosphoSite, phosphoELM]
- SYN1: Ser551 [HPRD, PhosphoSite, phosphoELM]
- TP53: Ser33 [HPRD, PhosphoSite, phosphoELM]